Glycerol Uptake Is Important for L-Form Formation and Persistence in Staphylococcus aureus
Glycerol Uptake Is Important for L-Form Formation and Persistence in Staphylococcus aureus . Jian Han, et al. PLoS One. 2014;9(9):e108325. PMC4177120, F7

GlpF is involved in uptake of glycerol into S. aureus while GlpK is glycerol kinase and is involved in converting glycerol to glycerol-3-phosphate which then can be used for synthesis of cell membrane phospholipid and also for energy production.
